EC 3.2.1.187: (Ara-f)3-Hyp beta-L-arabinobiosidase (BRENDA)
Reaction: 4-O-(beta-L-arabinofuranosyl-(1->2)-beta-L-arabinofuranosyl-(1->2)-beta-L-arabinofuranosyl)-(2S,4S)-4-hydroxyproline + H2O = 4-O-(beta-L-arabinofuranosyl)-(2S,4S)-4-hydroxyproline + beta-L-arabinofuranosyl-(1->2)-beta-L-arabinofuranose
Class: Hydrolases > Glycosylases > Glycosidases, i.e. enzymes that hydrolyse O- and S-glycosyl compounds
Synonyms: beta-L-arabinobiosidase, beta-L-arabinofuranosidase, GH 121 beta-L-arabinofuranosidase, GH121 beta-L-arabinobiosidase, hypBA2, xcv2729, XeHypBA2

Protein:
- Bifidobacterium longum, Bifidobacterium longum JCM 1217 [Fujita 2011, Fujita 2014]
- Q3BS03; Xanthomonas euvesicatoria, Xanthomonas euvesicatoria 85-10, Xanthomonas euvesicatoria UPB139 [Nakamura 2018]

Natural substrates and products:
- 4-O-(beta-L-arabinofuranosyl-(1->2)-beta-L-arabinofuranosyl-(1->2)-beta-L-arabinofuranosyl)-(2S,4S)-4-hydroxyproline + H2O -> 4-O-(beta-L-arabinofuranosyl)-(2S,4S)-4-hydroxyproline + beta-L-arabinofuranosyl-(1->2)-beta-L-arabinofuranose; Bifidobacterium longum, Bifidobacterium longum JCM 1217 [Fujita 2014]
- 4-O-(beta-L-arabinofuranosyl-(1->2)-beta-L-arabinofuranosyl-(1->2)-beta-L-arabinofuranosyl)-(2S,4S)-4-hydroxyproline + H2O -> 4-O-(beta-L-arabinofuranosyl)-(2S,4S)-4-hydroxyproline + beta-L-arabinofuranosyl-(1->2)-beta-L-arabinofuranose (specific substrate); Bifidobacterium longum, Bifidobacterium longum JCM 1217 [Fujita 2011]

Substrates and products:
- no activity with 4-nitrophenyl alpha-L-arabinofuranoside, 4-nitrophenyl alpha-L-arabinopyranoside, 4-nitrophenyl beta-L-arabinopyranoside, arabinoxylan, rhamnogalacturonan, 4-O-(beta-L-arabinofuranosyl-(1->2)-beta-L-arabinofuranosyl)-(2S,4S)-4-hydroxyproline and 4-O-(beta-L-arabinofuranosyl-(1->2)-beta-L-arabinofuranosyl)-(1->2)-(beta-L-arabinofuranosyl)-(1->2)-(beta-L-arabinofuranosyl)-(2S,4S)-4-hydroxyproline; Bifidobacterium longum, Bifidobacterium longum JCM 1217 [Fujita 2011]
- substrate specificity, overview. Enzyme XeHypBA2 releases the disaccharide Araf-beta1,2-Araf from Araf-beta1,2-Araf-beta1,2-Araf-beta-Hyp (Ara3-Hyp); Xanthomonas euvesicatoria, Xanthomonas euvesicatoria 85-10, Xanthomonas euvesicatoria UPB139 [Nakamura 2018]
- 4-O-(beta-L-arabinofuranosyl-(1->2)-beta-L-arabinofuranosyl-(1->2)-beta-L-arabinofuranosyl)-(2S,4S)-4-hydroxyproline + H2O -> 4-O-(beta-L-arabinofuranosyl)-(2S,4S)-4-hydroxyproline + beta-L-arabinofuranosyl-(1->2)-beta-L-arabinofuranose; Xanthomonas euvesicatoria, Xanthomonas euvesicatoria 85-10, Xanthomonas euvesicatoria UPB139 [Nakamura 2018]
- arabinan + H2O -> ?; Bifidobacterium longum, Bifidobacterium longum JCM 1217 [Fujita 2011]
- carrot extension + H2O -> ?; Bifidobacterium longum, Bifidobacterium longum JCM 1217 [Fujita 2011]
- debranched arabinan + H2O -> ?; Bifidobacterium longum, Bifidobacterium longum JCM 1217 [Fujita 2011]
- potato lectin + H2O -> ?; Bifidobacterium longum [Fujita 2011]

Metals and ions:
- Ca2+ (1 mM Ca2+ increases the enzymatic activity by 43.8%); Bifidobacterium longum [Fujita 2011]

Inhibitors (-):
- EDTA (1 mM EDTA decreases the enzymatic activity to 1.4%); Bifidobacterium longum [Fujita 2011]

KM:
- 0.0107 mM for 4-O-(beta-L-arabinofuranosyl-(1->2)-beta-L-arabinofuranosyl-(1->2)-beta-L-arabinofuranosyl)-(2S,4S)-4-hydroxyproline (in 50 mM sodium acetate (pH 6.0), at 37°C); Bifidobacterium longum [Fujita 2011]

kcat:
- 2.7 s-1 for 4-O-(beta-L-arabinofuranosyl-(1->2)-beta-L-arabinofuranosyl-(1->2)-beta-L-arabinofuranosyl)-(2S,4S)-4-hydroxyproline (in 50 mM sodium acetate (pH 6.0), at 37°C); Bifidobacterium longum [Fujita 2011]

Function:
- evolution (the enzyme belongs to the glycosyl hydrolase family 121, GH121); Xanthomonas euvesicatoria [Nakamura 2018]
- malfunction (single deletion mutants of genes XCV2724, XCV2728, and XCV2729 and the triple deletion mutant remain pathogenic, and mutations of the operon or the single genes have no effect on nonhost resistance, indicating that the enzyme is not involved in either pathogenicity or nonhost resistance reactions); Xanthomonas euvesicatoria [Nakamura 2018]
- metabolism (the enzyme plays a key role in Bifidobacterium longum for beta-L-arabinooligosaccharides usage); Bifidobacterium longum [Fujita 2014]
- physiological function (enzymes XCV2724, XCV2728, and XCV2729 in Xanthomonas euvesicatoria degrade the arabinofuranooligosaccharides present on hydroxyproline (Hyp)-rich glycoproteins (HRGPs) such as extensin and solanaceous lectins in plant cell walls. These enzymes work coordinately to degrade the oligosaccharides. The main oligosaccharide structure of Ara4-Hyp on the HRGPs is degraded to Ara3-Hyp, then to Ara-Hyp, and finally to Ara monosaccharides by the action of these three enzymes. Structure of arabino-oligosaccharides on extensin and solanaceous lectins in plant cell walls, overview. HRGPs containing oligosaccharide substrates have been reported to contribute to plant defense. The enzyme are not involved in either pathogenicity or nonhost resistance reactions); Xanthomonas euvesicatoria [Nakamura 2018]

Expression:
- up-regulated (the operon is upregulated by transcription factor HrpX); Xanthomonas euvesicatoria [Nakamura 2018]

Localisation:
- the enzyme contains a 42 amino-acid signal peptide; Xanthomonas euvesicatoria [Nakamura 2018]

Variants:
- construction of a single-gene deletion mutant, DELTAxehypBA2 and a triple-gene deletion mutant DELTAxehypBA1-BA2-AA. The mutants remain pathogenic, and mutations of the operon or the single genes XCV2724, XCV2728, and XCV2729 have no effect on nonhost resistance, either, indicating that these three enzymes are not involved in either pathogenicity or nonhost resistance reactions; Xanthomonas euvesicatoria [Nakamura 2018]

Subunits:
- x * 152000, recombinant untagged enzyme, SDS-PAGE; Xanthomonas euvesicatoria [Nakamura 2018]
- x * 156797, calculated from amino acid sequence; Bifidobacterium longum [Fujita 2011]
- x * 157000, SDS-PAGE; Bifidobacterium longum [Fujita 2011]

Molecular weight:
- 156797 Da (x * 156797, calculated from amino acid sequence); Bifidobacterium longum [Fujita 2011]
- 157000 Da (x * 157000, SDS-PAGE); Bifidobacterium longum [Fujita 2011]

pH optimum:
- 4.5 (assay at); Xanthomonas euvesicatoria [Nakamura 2018]
- 5.5-6; Bifidobacterium longum [Fujita 2011]

Temperature optimum:
- 30 °C; Bifidobacterium longum [Fujita 2011]
- 30 °C (assay at); Xanthomonas euvesicatoria [Nakamura 2018]

Cloning:
- expressed in Escherichia coli BL21(lambdaDE3) cells; Bifidobacterium longum [Fujita 2011]
- gene XCV2729, belongs to operon xehypBA2-AA containing genes XCV2724, XCV2728, and XCV2729, DNA and amino acid sequence determination and analysis, and genetic structure. The promoter region of the operon (xehypBA2 and xehypAA) contains the plant-inducible promoter box for binding the regulator protein HrpX involved in pathogenicity, recombinant expression of wild-type and mutant enzymes without the signal peptide and fused with the trigger factor chaperone in Escherichia coli strain BL21(DE3), recombinant expression of the operon in transgenic Solanum lycopersicum strain Micro-Tom; Xanthomonas euvesicatoria [Nakamura 2018]

Purification:
- TALON metal affinity resin column chromatography; Bifidobacterium longum [Fujita 2011]

Names used:
- beta-L-arabinobiosidase; Bifidobacterium longum [Fujita 2011]
- beta-L-arabinofuranosidase; Bifidobacterium longum [Fujita 2014]
- GH 121 beta-L-arabinofuranosidase; Xanthomonas euvesicatoria [Nakamura 2018]
- GH121 beta-L-arabinobiosidase; Xanthomonas euvesicatoria [Nakamura 2018]
- hypBA2; Bifidobacterium longum [Fujita 2011, Fujita 2014]
- xcv2729; Xanthomonas euvesicatoria [Nakamura 2018]
- XeHypBA2; Xanthomonas euvesicatoria [Nakamura 2018]

References:
[Fujita 2011] Fujita, K.; Sakamoto, S.; Ono, Y.; Wakao, M.; Suda, Y.; Kitahara, K.; Suganuma, T. Molecular cloning and characterization of a beta-L-arabinobiosidase in Bifidobacterium longum that belongs to a novel glycoside hydrolase family (2011), J. Biol. Chem., 286, 5143-5150.
[Fujita 2014] Fujita, K.; Takashi, Y.; Obuchi, E.; Kitahara, K.; Suganuma, T. Characterization of a novel beta-L-arabinofuranosidase in Bifidobacterium longum: functional elucidation of a DUF1680 family member (2014), J. Biol. Chem., 289, 5240-5249.
[Nakamura 2018] Nakamura, M.; Yasukawa, Y.; Furusawa, A.; Fuchiwaki, T.; Honda, T.; Okamura, Y.; Fujita, K.; Iwai, H. Functional characterization of unique enzymes in Xanthomonas euvesicatoria related to degradation of arabinofurano-oligosaccharides on hydroxyproline-rich glycoproteins (2018), PLoS ONE, 13, e0201982 .